Protein complexes predicted from mass spectrometry experiments, hu.MAP 3.0, confidence level 2 of 6 (1 is the highest)
Organism: Homo sapiens
Each line gives the genes, then the name.

TCAP, CBX5, ATRX, CHAF1A, SUV39H2 -> Complex 06469.1
GLCE, HLA-DRA, HLA-DRB5, CHST9, GABRQ -> Complex 06470.1
MAPK3, DHPS, SUSD4 -> Complex 06471.1
KLRC2, SMIM11, LHFPL2 -> Complex 06472.1
PLCH1, C6orf141, SMG5 -> Complex 06473.1
RPL39, FGFBP1 -> Complex 06474.1
BORCS8, BORCS6, CLIP2, ODF2L -> Complex 06475.1
CAPN15, NBEAL1, RNF125, PRICKLE1, ANKIB1, KCNE3 -> Complex 06476.1
NUDT21, CPSF6, KHSRP -> Complex 06477.1
NME4, CD79A, CBS, SLC10A7, SLC27A1, PEX16 -> Complex 06478.1
UBASH3B, MSRA -> Complex 06479.1
TRIM28, ZNF124, ZNF674, KRABD4, KRABD5, ZNF417 -> Complex 06480.1
PEX7, ACAA1, PEX13 -> Complex 06481.1
F13A1, ABCA12, PDLIM2, MBNL1, DUOX1, MBNL3 -> Complex 06482.1
ARHGEF11, MFSD11, RHOA, XPNPEP1 -> Complex 06483.1
SRGAP3, SPR, PEA15, ZGRF1 -> Complex 06484.1
HGFAC, ARL17A, TMEM74, SPRTN -> Complex 06485.1
MINDY2, CADPS -> Complex 06486.1
PRPF40A, RBM25, CSNK2A1, SRSF11, JMJD6, NKAP, ZCCHC17, ARGLU1, PHRF1, NFKBIL1, PUF60, SRRM2 -> Complex 06487.1
APOL1, KLK10, DYSF, APOC1, PTPRC, PADI2 -> Complex 06488.1
ATP4A, ZNF488 -> Complex 06489.1
IMPDH1, QTGAL, ARRDC2, SLC25A44, TRIM6, SETD4 -> Complex 06490.1
TUBAL3, TCP11L2 -> Complex 06491.1
WDFY2, MIEF1 -> Complex 06492.1
TP53I11, ADCY6, ATP8B2, PIGW, SLC43A2, YIPF3, TMEM245, GPR35 -> Complex 06493.1
RGPD1, RGPD2, RCC1, RANGAP1, B2M, SUMO2, RAN, UBE2I, DLGAP5, NUSAP1 -> Complex 06494.1
AOPEP, LRRC57, LRRC40 -> Complex 06495.1
SGSM2, MICAL2, PLA2G7, PTPRN, PTPRN2, BPNT2 -> Complex 06496.1
TSPAN7, PLD5, ENGASE -> Complex 06497.1
FZD5, OTUD6A, SLC35B4, SLC47A1, GPR21, XKR8 -> Complex 06498.1
C5, ANKRD22, PHF11, PYCARD -> Complex 06499.1
TUBB4A, CDC42EP1 -> Complex 06500.1
GALNT13, LRRC3 -> Complex 06501.1
ZFP1, TRIML2 -> Complex 06502.1
VWA8, KERA, BLMH, NUDT12 -> Complex 06503.1
BANF1, HDGFL2 -> Complex 06504.1
MGST3, ERLIN2, ABCD3, DHRS7B, SLC25A24, MCU, SARAF, RNF185, SGPP1, DNAJC11, CHCHD3 -> Complex 06505.1
TUSC2, HSPA4L, BAG3, P0DMV9, HSPA8, POU2F1, HSPA6, DNAJB1, HSPA1L, HSPA4, HSPA2, MLF2, HERC4, PNPLA5, CCDC117, METTL21A, DNAJC7, ILRUN, ARMC1, HSPBP1, DNAJB4, BAG5, STUB1 -> Complex 06506.1
CORT, NMU -> Complex 06507.1
MBD4, PWWP3A, NET1, CCT8L2 -> Complex 06508.1
